Fxyd4 (MGI:MGI:1889005)
Organism: Mus musculus
Type: Gene Ontology causal activity model

Annotated activities:
- Fxyd4 has ATPase binding [physical interaction: PMID 15743908]